Regulon: pvdS regulon
Organism: Pseudomonas aeruginosa PAO1
Source: Abasy Atlas
Regulator gene: PA2426, extracytoplasmic-function sigma-70 factor

Activated targets (75):
- PA4177, hypothetical protein: weak evidence
- pvdF (PA2396), pyoverdine synthetase F: weak evidence
- pvdD (PA2399), pyoverdine synthetase D: weak evidence
- pvdE (PA2397), pyoverdine biosynthesis protein PvdE: weak evidence
- PA4656, hypothetical protein: weak evidence
- rrmA (PA1161), rRNA methyltransferase: weak evidence
- pvdG (PA2425), protein PvdG: weak evidence
- PA4793, hypothetical protein: weak evidence
- pvdO (PA2395), protein PvdO: weak evidence
- prpL (PA4175), endopeptidase IV: weak evidence
- pvdJ (PA2400), protein PvdJ: weak evidence
- PA4796, hypothetical protein: weak evidence
- PA4795, hypothetical protein: weak evidence
- PA2567, hypothetical protein: weak evidence
- PA1134, hypothetical protein: weak evidence
- pvdR (PA2389), protein PvdR: weak evidence
- pvdP (PA2392), protein PvdP: weak evidence
- PA1133, hypothetical protein: weak evidence
- dapE (PA1162), succinyl-diaminopimelate desuccinylase: weak evidence
- PA3286, 3-oxoacyl-ACP synthase: weak evidence
- PA5106, N-formimino-L-glutamate deiminase: weak evidence
- PA3285, ECF subfamily sigma-70 factor: weak evidence
- gcd (PA2290), glucose dehydrogenase: weak evidence
- PA4430, cytochrome b: weak evidence
- PA4431, iron-sulfur protein: weak evidence
- PA2403, hypothetical protein: weak evidence
- gpmI (PA5131), phosphoglyceromutase: weak evidence
- PA2405, hypothetical protein: weak evidence
- PA2404, hypothetical protein: weak evidence
- grx (PA5129), glutaredoxin: weak evidence
- sspA (PA4428), stringent starvation protein A: weak evidence
- PA2406, hypothetical protein: weak evidence
- PA4290, chemotaxis transducer: weak evidence
- PA0661, hypothetical protein: weak evidence
- PA4390, hypothetical protein: weak evidence
- PA2402, peptide synthase: weak evidence
- PA3226, hydrolase: weak evidence
- pvdL (PA2424), peptide synthase: weak evidence
- PA3225, transcriptional regulator: weak evidence
- secB (PA5128), preprotein translocase subunit SecB: weak evidence
- PA1185, glutathione S-transferase: weak evidence
- fpr (PA3397), ferredoxin-NADP reductase: weak evidence
- PA5150, short-chain dehydrogenase: weak evidence
- PA1186, hypothetical protein: weak evidence
- PA2912, ABC transporter ATP-binding protein: weak evidence
- PA0938, hypothetical protein: weak evidence
- sspB (PA4427), ClpXP protease specificity-enhancing factor: weak evidence
- pvdA (PA2386), L-ornithine N5-oxygenase: weak evidence
- mqo1 (PA3452), malate:quinone oxidoreductase: weak evidence
- PA3641, amino acid permease: weak evidence
- PA5130, hypothetical protein: weak evidence
- exsB (PA1712), exoenzyme S synthesis protein B: weak evidence
- PA4144, hypothetical protein: weak evidence
- opmQ (PA2391), hypothetical protein: weak evidence
- PA4142, secretion protein: weak evidence
- PA4143, toxin transporter: weak evidence
- PA4141, hypothetical protein: weak evidence
- PA0660, hypothetical protein: weak evidence
- hemH (PA4655), ferrochelatase: weak evidence
- PA2531, aminotransferase: weak evidence
- PA2451, pseudo: weak evidence
- PA2412, hypothetical protein: weak evidence
- exsA (PA1713), transcriptional regulator ExsA: weak evidence
- PA4429, cytochrome C1: weak evidence
- pvdN (PA2394), protein PvdN: weak evidence
- PA1160, hypothetical protein: weak evidence
- exoT (PA0044), exoenzyme T: weak evidence
- toxR (PA0707), transcriptional regulator ToxR: weak evidence
- PA2427, hypothetical protein: weak evidence
- PA2393, dipeptidase: weak evidence
- argA (PA5204), N-acetylglutamate synthase: weak evidence
- PA2411, thioesterase: weak evidence
- macB (PA2390), protein PvdT: weak evidence
- PA4794, hypothetical protein: weak evidence
- hisC2 (PA3165), histidinol-phosphate aminotransferase: weak evidence

Targets with no stated sign (6):
- pvdS (PA2426), extracytoplasmic-function sigma-70 factor: weak evidence
- lasR (PA1430), transcriptional regulator LasR: strong evidence
- rhlR (PA3477), transcriptional regulator RhlR: strong evidence
- ptxR (PA2258), transcriptional regulator PtxR: strong evidence
- PA2383, transcriptional regulator: strong evidence
- mvfR (PA1003), transcriptional regulator MvfR: strong evidence
